Organism: Escherichia coli
Category: Metabolite Pathway / Metabolic

Description
The biosynthesis of ubiquinol starts the interaction of 4-hydroxybenzoic acid interacting with an octaprenyl diphosphate. The former compound comes from the chorismate interacting with a chorismate lyase resulting in the release of a pyruvic acid and a 4-hydroxybenzoic acid. On the other hand, the latter compound, octaprenyl diphosphate is the result of a farnesyl pyrophosphate interacting with an isopentenyl pyrophosphate through an octaprenyl diphosphate synthase resulting in the release of a pyrophosphate and an octaprenyl diphosphate. The 4-hydroxybenzoic acid interacts with octaprenyl diphosphate through a 4-hydroxybenzoate octaprenyltransferase resulting in the release of a pyrophosphate and a 3-octaprenyl-4-hydroxybenzoate. The latter compound then interacts with a hydrogen ion through a 3-octaprenyl-4-hydroxybenzoate carboxy-lyase resulting in the release of a carbon dioxide and a 2-octaprenylphenol. The latter compound interacts with an oxygen molecule and a hydrogen ion through a NADPH driven 2-octaprenylphenol hydroxylase resulting in a NADP, a water molecule and a 2-octaprenyl-6-hydroxyphenol. The 2-octaprenyl-6-hydroxyphenol interacts with an S-adenosylmethionine through a bifunctional 3-demethylubiquinone-8 3-O-methyltransferase and 2-octaprenyl-6-hydroxyphenol methylase resulting in the release of a hydrogen ion, an s-adenosylhomocysteine and a 2-methoxy-6-(all-trans-octaprenyl)phenol. The latter compound then interacts with an oxygen molecule and a hydrogen ion through a NADPH driven 2-octaprenyl-6-methoxyphenol hydroxylase resulting in a NADP, a water molecule and a 2-methoxy-6-all trans-octaprenyl-2-methoxy-1,4-benzoquinol. The latter compound interacts with a S-adenosylmethionine through a bifunctional 2-octaprenyl-6-methoxy-1,4-benzoquinone methylase and S-adenosylmethionine:2-DMK methyltransferase resulting in a s-adenosylhomocysteine, a hydrogen ion and a 6-methoxy-3-methyl-2-all-trans-octaprenyl-1,4-benzoquinol. The 6-methoxy-3-methyl-2-all-trans-octaprenyl-1,4-benzoquinol. interacts with a reduced acceptor, an oxygen molecule through a 2-octaprenyl-3-methyl-6-methoxy-1,4-benzoquinone hydroxylase resulting in the release of a water molecule, an oxidized electron acceptor and a 3-demethylubiquinol-8. The latter compound then interacts with a S-adenosylmethionine through a bifunctional 3-demethylubiquinone-8 3-O-methyltransferase and 2-octaprenyl-6-hydroxyphenol methylase resulting in a hydrogen ion, a S-adenosylhomocysteine and a ubiquinol 8.

Steps
1. Farnesyl pyrophosphate + 5 Isopentenyl pyrophosphate => 5 Pyrophosphate + Octaprenyl diphosphate; catalysed by octaprenyl diphosphate synthase (ispB); EC 2.5.1.90; in Cytosol
2. Chorismate => 4-Hydroxybenzoic acid + Pyruvic acid; catalysed by Chorismate--pyruvate lyase (ubiC); EC 4.1.3.40
3. 4-Hydroxybenzoic acid + Octaprenyl diphosphate => 3-Octaprenyl-4-hydroxybenzoate + Pyrophosphate; catalysed by 4-hydroxybenzoate octaprenyltransferase (ubiA); EC 2.5.1.-
4. 3-Octaprenyl-4-hydroxybenzoate + Hydrogen Ion => Carbon dioxide + 2-Octaprenylphenol; catalysed by 3-octaprenyl-4-hydroxybenzoate carboxy-lyase (ubiD); EC 4.1.1.-
5. Hydrogen Ion + Oxygen + 2-Octaprenylphenol + NADPH => 2-Octaprenyl-6-hydroxyphenol + Water + NADP; catalysed by 2-octaprenylphenol hydroxylase (ubiI); EC 1.14.13.-
6. 2-Octaprenyl-6-hydroxyphenol + S-Adenosylmethionine => S-Adenosylhomocysteine + 2-methoxy-6-(all-trans-octaprenyl)phenol + Hydrogen Ion; catalysed by bifunctional 3-demethylubiquinone-8 3-O-methyltransferase and 2-octaprenyl-6-hydroxyphenol methylase (ubiG); EC 2.1.1.222
7. 2-methoxy-6-(all-trans-octaprenyl)phenol + Hydrogen Ion + Oxygen + NADPH => Water + 2-methoxy-6-all trans-octaprenyl-2-methoxy-1,4-benzoquinol + NADP; catalysed by 2-octaprenyl-6-methoxyphenol hydroxylase (ubiH); EC 1.14.13.-
8. 2-methoxy-6-all trans-octaprenyl-2-methoxy-1,4-benzoquinol + S-Adenosylmethionine => S-Adenosylhomocysteine + Hydrogen Ion + 6-Methoxy-3-methyl-2-all-trans-octaprenyl-1,4-benzoquinol; catalysed by Ubiquinone/menaquinone biosynthesis methyltransferase ubiE (ubiE); EC 2.1.1.163
9. Reduced acceptor + Oxygen + 6-Methoxy-3-methyl-2-all-trans-octaprenyl-1,4-benzoquinol => Water + oxidized electron acceptor + 3-demethylubiquinol-8; catalysed by 2-octaprenyl-3-methyl-6-methoxy-1,4-benzoquinol hydroxylase (ubiF); EC 1.14.13.-
10. 3-demethylubiquinol-8 + S-Adenosylmethionine => S-Adenosylhomocysteine + Hydrogen Ion + Ubiquinol-8; catalysed by bifunctional 3-demethylubiquinone-8 3-O-methyltransferase and 2-octaprenyl-6-hydroxyphenol methylase (ubiG)

Linked pathways
Chorismate Biosynthesis (SMP0000836) via Chorismate; Secondary Metabolites: Methylerythritol Phosphate and Polyisoprenoid Biosynthesis (SMP0000974) via Farnesyl pyrophosphate; Oxidative Phosphorylation (SMP0000936) via Ubiquinol-8

Proteins
Chorismate--pyruvate lyase (ubiC, P26602); 3-demethylubiquinone-9 3-methyltransferase (ubiG, P17993); Ubiquinone/menaquinone biosynthesis methyltransferase ubiE (ubiE, P0A887); 2-octaprenylphenol hydroxylase (ubiI, P25535); 2-octaprenyl-3-methyl-6-methoxy-1,4-benzoquinol hydroxylase (ubiF, P75728); 2-octaprenyl-6-methoxyphenol hydroxylase (ubiH, P25534); 3-octaprenyl-4-hydroxybenzoate carboxy-lyase (ubiD, P0AAB4); Octaprenyl-diphosphate synthase (ispB, P0AD57); 4-hydroxybenzoate octaprenyltransferase (ubiA, P0AGK1)

Metabolites
2-Octaprenyl-6-hydroxyphenol; 2-Octaprenylphenol; 2-methoxy-6-(all-trans-octaprenyl)phenol; 2-methoxy-6-all trans-octaprenyl-2-methoxy-1,4-benzoquinol; 3-Octaprenyl-4-hydroxybenzoate; 3-demethylubiquinol-8; 4-Hydroxybenzoic acid; 6-Methoxy-3-methyl-2-all-trans-octaprenyl-1,4-benzoquinol; Carbon dioxide; Chorismate; Farnesyl pyrophosphate; Hydrogen Ion; Isopentenyl pyrophosphate; NADP; NADPH; Octaprenyl diphosphate; Oxygen; Pyrophosphate; Pyruvic acid; Reduced acceptor; S-Adenosylhomocysteine; S-Adenosylmethionine; Ubiquinol-8; Water; oxidized electron acceptor

References
PMID 365223, PMID 11455603, PMID 16923914, PMID 11825618, PMID 361395, PMID 393264, PMID 11583838, PMID 11153266, PMID 10463148, PMID 1644192, PMID 1644758, PMID 1512213, PMID 8037730, PMID 8312607, PMID 9278503, PMID 8409922, PMID 4552989

Pathway: Secondary Metabolites: Ubiquinol Biosynthesis (SMP0000997, PW000981)